Participants:
- 1-hexadecanoyl-2-(4Z,7Z,10Z,13Z,16Z,19Z-docosahexaenoyl)-sn-glycero-3-phospho-N,N-dimethylethanolamine [1-hexadecanoyl-2-(4Z,7Z,10Z,13Z,16Z,19Z-docosahexaenoyl)-sn-glycero-3-phospho-N,N-dimethylethanolamine zwitterion]: CHEBI:189862; formula C45H78NO8P, charge 0; SMILES CC/C=C\C/C=C\C/C=C\C/C=C\C/C=C\C/C=C\CCC(=O)O[C@H](COC(=O)CCCCCCCCCCCCCCC)COP(=O)([O-])OCC[NH+](C)C
- S-adenosyl-L-methionine [S-adenosyl-L-methionine zwitterion]: CHEBI:59789; formula C15H23N6O5S, charge 1; SMILES C[S+](CC[C@H]([NH3+])C(=O)[O-])C[C@H]1O[C@@H](n2cnc3c(N)ncnc32)[C@H](O)[C@@H]1O
- 1-hexadecanoyl-2-(4Z,7Z,10Z,13Z,16Z,19Z-docosahexaenoyl)-sn-glycero-3-phosphocholine: CHEBI:74963; formula C46H80NO8P, charge 0; SMILES CC/C=C\C/C=C\C/C=C\C/C=C\C/C=C\C/C=C\CCC(=O)O[C@H](COC(=O)CCCCCCCCCCCCCCC)COP(=O)([O-])OCC[N+](C)(C)C
- S-adenosyl-L-homocysteine [S-adenosyl-L-homocysteine zwitterion]: CHEBI:57856; formula C14H20N6O5S, charge 0; SMILES Nc1ncnc2c1ncn2[C@@H]1O[C@H](CSCC[C@H]([NH3+])C(=O)[O-])[C@@H](O)[C@H]1O
- H(+) [hydron]: CHEBI:15378; formula H, charge 1; SMILES [H+]
Reaction SMILES (left to right): CC/C=C\C/C=C\C/C=C\C/C=C\C/C=C\C/C=C\CCC(=O)O[C@H](COC(=O)CCCCCCCCCCCCCCC)COP(=O)([O-])OCC[NH+](C)C.C[S+](CC[C@H]([NH3+])C(=O)[O-])C[C@H]1O[C@@H](N2C=NC3=C2N=CN=C3N)[C@H](O)[C@@H]1O>>CC/C=C\C/C=C\C/C=C\C/C=C\C/C=C\C/C=C\CCC(=O)O[C@H](COC(=O)CCCCCCCCCCCCCCC)COP(=O)([O-])OCC[N+](C)(C)C.NC1=NC=NC2=C1N=CN2[C@@H]1O[C@H](CSCC[C@H]([NH3+])C(=O)[O-])[C@@H](O)[C@H]1O.[H+]
Status: approved, chemically balanced.

Enzymes curated in Swiss-Prot (4 proteins, 4 organisms):
- Bos taurus (Bovine): PEMT, Phosphatidylethanolamine N-methyltransferase (Q7YRH6; physiological direction left-to-right; by similarity)
- Homo sapiens (Human): PEMT, Phosphatidylethanolamine N-methyltransferase (Q9UBM1; physiological direction left-to-right; by similarity)
- Mus musculus (Mouse): Pemt, Phosphatidylethanolamine N-methyltransferase (Q61907; physiological direction left-to-right; by similarity)
- Rattus norvegicus (Rat): Pemt, Phosphatidylethanolamine N-methyltransferase (Q08388; physiological direction left-to-right; curator inference; PMID:3182818)

Literature: PMID:3182818

These participants make up RHEA:70771: 1-hexadecanoyl-2-(4Z,7Z,10Z,13Z,16Z,19Z-docosahexaenoyl)-sn-glycero-3-phospho-N,N-dimethylethanolamine + S-adenosyl-L-methionine = 1-hexadecanoyl-2-(4Z,7Z,10Z,13Z,16Z,19Z-docosahexaenoyl)-sn-glycero-3-phosphocholine + S-adenosyl-L-homocysteine + H(+)
Gene Ontology function: GO:0000773 phosphatidyl-N-methylethanolamine N-methyltransferase activity
Specific form of: a 1,2-diacyl-sn-glycero-3-phospho-N,N-dimethylethanolamine + S-adenosyl-L-methionine = a 1,2-diacyl-sn-glycero-3-phosphocholine + S-adenosyl-L-homocysteine + H(+) (RHEA:32739)
